A drug

Properties
* Formula: C23H22F7N4O6P. (C7H17NO5)2
* Exact mass: 1004.3379
* Mol weight: 1004.83

Efficacy
* Anti-emetic, Neurokinin NK1 antagonist

Targets
* TACR1 (NK1R)

Pathways of the targets
* Neuroactive ligand-receptor interaction (hsa04080)

Metabolism
* Enzyme: CYP3A4

Interactions
* CYP induction: CYP3A4, CYP2C9
* CYP inhibition: CYP3A4

Class
* Gastrointestinal agent
* DG01762  Antiemetic
* Metabolizing enzyme substrate
* DG01633  CYP3A/CYP3A4 substrate
* DG02913  CYP3A4 substrate
* Metabolizing enzyme inhibitor
* DG02852  CYP3A/CYP3A4 inhibitor
* DG01522  CYP3A4 inhibitor
* Metabolizing enzyme inducer
* DG02886  CYP2C9 inducer
* DG02853  CYP3A/CYP3A4 inducer
* DG01635  CYP3A4 inducer

Name of this drug: Fosaprepitant dimeglumine (USAN)
KEGG drug D06597
Also called: Fosaprepitant meglumine (JAN); Proemend (TN)

Products
* FOSAPREPITANT (Accord Healthcare), FOSAPREPITANT (Apotex Corp), FOSAPREPITANT (BE Pharmaceuticals), FOSAPREPITANT (BluePoint Laboratories), FOSAPREPITANT (BluePoint Laboratories), FOSAPREPITANT (Cipla USA), FOSAPREPITANT (Dr. Reddy's Laboratories Inc.,), FOSAPREPITANT (Dr. Reddy's Laboratories Inc.,), FOSAPREPITANT (Fresenius Kabi USA), FOSAPREPITANT (Lupin Pharmaceuticals), FOSAPREPITANT (MSN LABORATORIES PRIVATE LIMITED), FOSAPREPITANT (MSN LABORATORIES PRIVATE LIMITED), FOSAPREPITANT (Meitheal Pharmaceuticals), FOSAPREPITANT (Mylan Institutional LLC), FOSAPREPITANT (NorthStar Rx LLC), FOSAPREPITANT (NorthStar RxLLC), FOSAPREPITANT (NorthStar RxLLC), FOSAPREPITANT (Novadoz Pharmaceuticals LLC), FOSAPREPITANT (Novadoz Pharmaceuticals LLC), FOSAPREPITANT (Novadoz Pharmaceuticals LLC), FOSAPREPITANT (Praxgen Pharmaceuticals LLC), FOSAPREPITANT (Sandoz), FOSAPREPITANT (Zydus Pharmaceuticals USA), FOSAPREPITANT (Athenex Pharmaceutical Division), FOSAPREPITANT (Athenex Pharmaceutical Division), FOSAPREPITANT DIMEGLUMINE (AuroMedics Pharma LLC), FOSAPREPITANT (Baxter Healthcare Corporation), FOSAPREPITANT (CELLTRION USA), FOSAPREPITANT (Camber Pharmaceuticals), FOSAPREPITANT (Chia Tai Tianqing Pharmaceutical Group), FOSAPREPITANT DIMEGLUMINE (Hikma Pharmaceuticals USA), FOSAPREPITANT DIMEGLUMINE (Hikma Pharmaceuticals USA), FOSAPREPITANT DIMEGLUMINE (Qilu Pharmaceutical), FOSAPREPITANT (SunGen Pharma)

Classification
* Anatomical Therapeutic Chemical (ATC) classification > A ALIMENTARY TRACT AND METABOLISM > A04 ANTIEMETICS AND ANTINAUSEANTS > A04A ANTIEMETICS AND ANTINAUSEANTS > A04AD Other antiemetics > A04AD12 Aprepitant
* USP drug classification > Antiemetics > Emetogenic Therapy Adjuncts > Aprepitant
* Therapeutic category of drugs in Japan > 2  Agents affecting individual organs > 23  Digestive organ agents > 239  Miscellaneous > 2391  Antiemetics
* Drug groups > Gastrointestinal agent > DG01762  Antiemetic > DG00066  Aprepitant
* Drug groups > Metabolizing enzyme substrate > DG01633  CYP3A/CYP3A4 substrate > DG02913  CYP3A4 substrate > DG00066  Aprepitant
* Drug groups > Metabolizing enzyme inhibitor > DG02852  CYP3A/CYP3A4 inhibitor > DG01522  CYP3A4 inhibitor > DG00066  Aprepitant
* Drug groups > Metabolizing enzyme inducer > DG02886  CYP2C9 inducer > DG00066  Aprepitant
* Drug groups > Metabolizing enzyme inducer > DG02853  CYP3A/CYP3A4 inducer > DG01635  CYP3A4 inducer > DG00066  Aprepitant
* Target-based classification of drugs > G Protein-coupled receptors > Rhodopsin family > Tachykinin > TACR1 (NK1R)
* New drug approvals in Europe [br08329.html] > European public assessment reports (EPAR) authorised medicine
* New drug approvals in Japan [br08318.html] > Drugs with new active ingredients
* New drug approvals in the USA, Europe and Japan [br08328.html] > Approval dates by FDA, EMA and PMDA
* Drug metabolizing enzymes and transporters [br08309.html] > Drug metabolizing enzymes
* Prodrugs [br08324.html]

Comment
* Active form of prodrug: Aprepitant
* Therapeutic category: 2391
* ATC code: A04AD12
* Chemical structure group: DG00066
* Product (DG00066): D02968<JP/US> D06597<JP/US>

Cross-references
* CAS: 265121-04-8
* PubChem: 47208248
* LigandBox: D06597
